# UDP-2-acetamido-4-dehydro-2,6-dideoxyglucose <=> UDP-2-acetamido-2,6-dideoxy-alpha-D-galactose
KEGG reaction R12555

[Equation]
UDP-2-acetamido-4-dehydro-2,6-dideoxyglucose <=> UDP-2-acetamido-2,6-dideoxy-alpha-D-galactose

[Compounds]
* UDP-2-acetamido-4-dehydro-2,6-dideoxyglucose (C04613, C17H25N3O16P2)
* UDP-2-acetamido-2,6-dideoxy-alpha-D-galactose (C22261, C17H27N3O16P2)

[Substrate-product pairs]
* UDP-2-acetamido-4-dehydro-2,6-dideoxyglucose / UDP-2-acetamido-2,6-dideoxy-alpha-D-galactose (RC00182)

[Pathways]
* Biosynthesis of various nucleotide sugars (map00541)
* Metabolic pathways (map01100)
* Biosynthesis of nucleotide sugars (map01250)

[Modules]
* UDP-D-FucNAc biosynthesis, UDP-GlcNAc => UDP-D-FucNAc (M01032)

[Orthologs]
* UDP-4-keto-D-FucNAc 4-reductase (wbpK, K24312)

[Comment]
* unclear reaction
* 4-reductase
